A tailoring enzyme of natural product biosynthesis.

Organism: Streptomyces sampsonii
Cluster: julichrome Q6.6 (MIBiG BGC0002514)
Cofactors: Heme, Fe

Reaction 1: biaryl bond formation. Biaryl coupling of two julichrome Q6 units
  CC(=O)O[C@H](C)Cc1cc2cccc(O)c2c(O)c1C(=O)C[C@H](C)O.CC(=O)O[C@H](C)Cc1cc2cccc(O)c2c(O)c1C(=O)C[C@H](C)O => CC(=O)O[C@H](C)Cc1cc2ccc(-c3ccc4cc(C[C@@H](C)OC(C)=O)c(C(=O)C[C@H](C)O)c(O)c4c3O)c(O)c2c(O)c1C(=O)C[C@H](C)O
  reaction SMARTS: [#6:3]-[#6@H:2](-[#8:1])-[#6:4]-[#6:5](=[O:6])-[c:7]1[c:8](-[#6:19]-[#6@@H:20](-[#6:21])-[#8:22]-[#6:23](-[#6:24])=[O:25])[c:9][c:10]2[c:11][c:12][c:13][c:14](-[#8:15])[c:16]2[c:17]1-[#8:18].[#6:28]-[#6@H:27](-[#8:26])-[#6:29]-[#6:30](=[O:31])-[c:32]1[c:33](-[#6:44]-[#6@@H:45](-[#6:46])-[#8:47]-[#6:48](-[#6:49])=[O:50])[c:34][c:35]2[c:36][c:37][c:38][c:39](-[#8:40])[c:41]2[c:42]1-[#8:43]>>[#6:3]-[#6@H:2](-[#8:1])-[#6:4]-[#6:5](=[O:6])-[c:7]1[c:8](-[#6:44]-[#6@@H:45](-[#6:46])-[#8:47]-[#6:48](-[#6:49])=[O:50])[c:9][c:10]2[c:11][c:12][c:13]([c:14](-[#8:15])[c:16]2[c:17]1-[#8:18])-[c:19]1[c:20][c:21][c:22]2[c:23][c:24](-[#6:25]-[#6@@H:26](-[#6:27])-[#8:28]-[#6:29](-[#6:30])=[O:31])[c:32](-[#6:33](=[O:34])-[#6:35]-[#6@H:36](-[#6:37])-[#8:38])[c:39](-[#8:40])[c:41]2[c:42]1-[#8:43]
  evidence: Knock-out studies; doi:10.1021/acs.orglett.0c02469

References: doi:10.1021/acs.orglett.0c02469

The enzyme is JuiI, Cytochrome P450 (MITE MITE0000125; uniprot A0A7G8Z073, genpept QNL10608.1).